Enzyme: ITK
Organism: Homo sapiens
Modification: phosphorylation
Protein name: Tyrosine-protein kinase ITK/TSK

Substrates and sites (the sources may list a subunit or partner of the modifying enzyme):
- BMX: Tyr216 [HPRD, KEA, PhosphoSite, SIGNOR, phosphoELM; PMID 12573241]; Tyr224 [HPRD, KEA, SIGNOR, phosphoELM; PMID 12573241]
- BTK: Tyr223 [HPRD, KEA, PhosphoSite, SIGNOR, phosphoELM; PMID 11598012, 12445832, 12573241, 16497976, 8629002, 8630736]
- CD28: Tyr191 [HPRD, KEA, PhosphoSite, SIGNOR, phosphoELM; PMID 19901323, 8992971, 16094384, 22936936]; Tyr206 [HPRD, KEA, PhosphoSite, SIGNOR, phosphoELM; PMID 8992971, 8946678]; Tyr209 [HPRD, KEA, PhosphoSite, SIGNOR, phosphoELM; PMID 15144186, 19901323, 8992971, 15592455, 16094384, 8946678, 22936936]; Tyr218 [HPRD, KEA, PhosphoSite, SIGNOR, phosphoELM; PMID 15144186, 8992971, 8946678]
- DEF6: Tyr210 [PhosphoSite]; Tyr222 [PhosphoSite]
- GRAP2: Tyr45 [PhosphoSite]
- HAVCR2: Tyr265 [PhosphoSite, REACH, SIGNOR, Sparser; PMID 17069754, 26492563, 32986360]
- ITK: Tyr180 [HPRD, KEA, PhosphoSite, RLIMS-P, SIGNOR, phosphoELM; PMID 12573241, 12842872, 17897671, 21747996]; Ser565 [HPRD, KEA, PhosphoSite, phosphoELM; PMID 17192257]
- LCP2: Tyr173 [PhosphoSite]
- PLCG1: Tyr783 [HPRD, PhosphoSite, REACH, RLIMS-P, Sparser, dbPTM, phosphoELM; PMID 17148460, 19412549, 19427038, 20237289, 22649724, 23933134, 24412752, 25916191, 28644030, 30873169, 34143834, 11564877, 15215251, 15951569, 17389395, 19534553, 19690332, 8657103]
- SIGLEC10: Tyr597 [KEA, PhosphoNetworks, PhosphoSite, SIGNOR, phosphoELM; PMID 11733002]; Tyr667 [KEA, PhosphoNetworks, PhosphoSite, SIGNOR, phosphoELM; PMID 11733002]
- TEC: Tyr206 [HPRD, KEA, PhosphoNetworks, PhosphoSite, SIGNOR, phosphoELM; PMID 12573241]